Relations of Homo sapiens PLK3 in Comparative Toxicogenomics Database, through Pathway Commons
This database curates links between chemicals and genes. Its gene-to-gene pairs are inferred by rule, often only because both genes are linked to the same chemical, so the cited papers may not show a direct effect.

PLK3 has its expression controlled by CYP3A4 [PMID 33884520]; INS [PMID 28628672]; TGFB1 [PMID 30165855]; TP53 [PMID 15016801, 16140933].
PLK3 is affected by 17beta-estradiol [PMID 25210133, 30165855, 31614463]; 3-isobutyl-1-methyl-7H-xanthine [PMID 28628672]; 3-methylcholanthrene [PMID 22100608]; 5-fluorouracil [PMID 14665630]; CGP 52608 [PMID 28238834]; Delta(9)-tetrahydrocannabinol [PMID 29691375]; Dioxins [PMID 22100608]; Lactic Acid [PMID 30851411]; Licochalcone B [PMID 33647349]; N(alpha)-methyl-L-tryptophan [PMID 31054353]; N-Nitrosopyrrolidine [PMID 32234424]; S-(1,2-dichlorovinyl)-L-cysteine [PMID 33725128, 35811015]; Zinc deficiency [PMID 18593933]; aflatoxin B1 [PMID 20106945, 21632981, 21641981, 22100608]; aristolochic acid A [PMID 33212167]; azathioprine [PMID 22623647]; benzo[a]pyrene [PMID 19770486, 20106945, 21569818, 21632981, 21714911, 21871943 and 3 more]; benzo[a]pyrene diol epoxide I [PMID 26238291]; bisphenol A [PMID 28628672, 30903817]; butanal [PMID 26079696]; camptothecin [PMID 17374387]; chloroacetaldehyde [PMID 25596134]; cidofovir anhydrous [PMID 25596134]; cisplatin [PMID 19561079, 21151649, 21532991, 24280081, 27392435, 33545341]; clodronic acid [PMID 25596134].
PLK3 is affected by cobalt dichloride [PMID 19320972, 24612858]; copper(II) sulfate [PMID 19549813]; curcumin [PMID 26409325]; cyclosporin A [PMID 20106945, 25562108]; cylindrospermopsin [PMID 24921660]; daunorubicin [PMID 17374387]; dexamethasone [PMID 25047013, 28628672]; dicrotophos [PMID 28302478]; diethyl maleate [PMID 33545341]; dinophysistoxin 1 [PMID 28939011]; dioxygen [PMID 25596134]; disodium selenite [PMID 18175754, 24383545]; doxorubicin [PMID 29803840, 30031762]; ethyl methanesulfonate [PMID 23649840]; etoposide [PMID 17374387]; formaldehyde [PMID 23649840]; fulvestrant [PMID 31601247]; genistein [PMID 22228119]; hydrogen peroxide [PMID 20044591, 23410634]; indometacin [PMID 28628672]; irinotecan [PMID 15956246]; leflunomide [PMID 28988120]; lipopolysaccharide [PMID 35811015]; melphalan [PMID 22363485]; menadione [PMID 20044591, 23410634].
PLK3 is affected by methyl methanesulfonate [PMID 22100608, 23649840]; methylisothiazolinone [PMID 31629900]; methylmercury chloride [PMID 28001369]; nickel atom [PMID 23195993]; ozone [PMID 35430440]; paracetamol [PMID 21420995, 26056430, 29067470, 32479839, 33387578]; perfluorononanoic acid [PMID 32588087]; phenobarbital [PMID 19159669, 23091169]; propanal [PMID 26079696]; quercetin [PMID 21632981]; rotenone [PMID 32368861]; sodium dodecyl sulfate [PMID 31734321]; sorafenib [PMID 26409325]; sulforaphane [PMID 31838189]; sunitinib [PMID 31533062]; tert-butyl hydroperoxide [PMID 23410634]; valproic acid [PMID 29154799].
PLK3 is in a complex with RORA.